# prophage regulatory protein
KEGG ortholog K07733
Symbol: alpA

[Functional classification]
  KEGG Orthology (KO) > Brite Hierarchies > Protein families: genetic information processing > Transcription factors
  Transcription factors > Prokaryotic type > Other transcription factors > Others

[Genes in model organisms]
  Escherichia coli K-12 MG1655: alpA

[Cross-references]
  COG: COG3311

[References]
  Trempy JE et al. Alp suppression of Lon: dependence on the slpA gene. J Bacteriol 176:2061-7 (1994) PMID:7511582
